# Melanocytes
Organism: Homo sapiens
Source: UniProt tissue, tissue

Members (59):
1. ARMC9, BAMBI, CITED1, CLEC12B, CPEB4, CPNE5, CPNE6, CPNE9, CTNND1, CTNS, DCHS1, DDR1, ENPP1, FBXO11, FCRLA, FCRLB, FES, FEZ2, GPR143, GRM6, GSTZ1, IL36A, IL36G, IL36RN, ING1, ITSN2, KLHL24, LRMDA, MC1R, MC2R, MITF, MYO5A, NEDD4L, NLRP1, OCA2, OPN1SW, OPN3, PTK6, PTK7, RAB17, RAB27A, RAB38, RASAL1, RIMS1, RIMS2, S1PR1, SASH1, SCNN1A, SEMA7A, SLFN14
2. SMURF1, SYT1, SYT14P1, SYT17, SYT2, SYT3, SYT4, TRPM1, UNC13A